VEL1 (SGD:S000003227)
GO-CAM causal activity model. Organism: Saccharomyces cerevisiae S288C.

Annotated activities:
- VEL1 has no recorded molecular function [no data found: GO_REF:0000015]
- VEL1 has no recorded biological process [no data found: GO_REF:0000015]
Other statements:
- VEL1 (located in cell periphery) [high throughput direct assay: PMID 26928762]
- VEL1 (located in cytosol) [direct assay: PMID 11935221]
- VEL1 (located in endoplasmic reticulum) [high throughput direct assay: PMID 26928762]